Reaction: O2 + Stearoyl-CoA <-> H2O2 + trans-2-Octadecenoyl-CoA (SABIO-RK)
MetaNetX Reaction: MNXR152841
Rhea Reaction: 38971 38972 38974 38973

Candida tropicalis: acyl-CoA oxidase (EC 1.3.3.6), POX5 (P08790), POX2 (P11356), POX4 (P06598). Source: Acyl-CoA oxidase from Candida tropicalis (PMID 518611).
  - O2 + Stearoyl-CoA => H2O2 + trans-2-Octadecenoyl-CoA; cofactor FAD; rate law Michaelis-Menten; pH 7.4, 30 °C; Vmax 0.0001667 mol s^-1 g^-1, Km(Stearoyl-CoA) 3.4e-05 M, concentration(FAD) 1e-05 M, concentration(unknown compound) 0.00125 to 0.0125 mg/ml
Rattus norvegicus: acyl-CoA oxidase (EC 1.3.3.6), Acox3 (Q63448). Source: Purification and Properties of Acyl-CoA Oxidase from Rat Liver (PMID 7400120).
  - Stearoyl-CoA + O2 => trans-2-Octadecenoyl-CoA + H2O2; tissue liver; 30 °C; Km(Stearoyl-CoA) 9.6e-06 M, concentration(Stearoyl-CoA) 0 to 5e-05 M, Vmax 3.617e-05 katal g^-1